Relations of Homo sapiens MAGEC1 in Comparative Toxicogenomics Database, through Pathway Commons
Pathway Commons computed the links between genes from records about chemicals. Many just mean that two genes share a chemical or a treatment in the cited papers.

MAGEC1 is affected by CGP 52608 [PMID 28238834]; benzo[a]pyrene [PMID 27901495, 32234424]; disodium selenite [PMID 18175754]; gemcitabine [PMID 17039268]; paracetamol [PMID 26690555]; valproic acid [PMID 29154799].
MAGEC1 is in a complex with RORA.